A compound

Properties
  Formula: C21H29FO3
  Exact mass: 348.2101
  Mol weight: 348.45

Name of this compound: 6alpha-Fluoro-17beta-hydroxyandrost-4-en-3-one acetate
KEGG compound C15414
Also called: 6alpha-Fluorotestosterone acetate

Cross-references
  PubChem: 17396411
  NIKKAJI: J143.063G
